EC 1.6.5.4: monodehydroascorbate reductase (NADH) (BRENDA) (part 3 of 4)

Localisation:
- MDHAR isoforms in both the cytosol and peroxisome; Solanum lycopersicum [Gest 2013a]
- isoforms with different subcellular localization; Arabidopsis thaliana [Obara 2002]
- post-nuclear particulate fraction; Rattus norvegicus [Nishino 1986]
- vesicle fraction; Rattus norvegicus [Gei¯ 1975]
- chloroplast; Arabidopsis thaliana, Spinacia oleracea, Physcomitrium patens, Avicennia marina, Solanum lycopersicum [Obara 2002, Sano 2005, Lunde 2006, Kavitha 2010, Li 2010a, Li 2010b, Li 2012]
- cytoplasm; Neurospora crassa [Schulze 1972]
- cytosol; Pleurotus ostreatus, Brassica rapa subsp. pekinensis, Arabidopsis thaliana, Spinacia oleracea, Physcomitrium patens, Hordeum vulgare, Solanum lycopersicum, Oryza sativa Japonica Group [Yu 1999, Yoon 2004, Obara 2002, Sano 2005, Lunde 2006, Igamberdiev 2006, Yin 2010, Gest 2013a, Do 2014, Gest 2013b]
- endoplasmic reticulum (activity of the enzyme depends on the interaction of proteins and lipids and is therefore of necessity dependent upon the integrity of a certain micellar structure in the endoplasmic reticulum); Rattus norvegicus [Schulze 1973]
- membrane; Rattus norvegicus, Cavia porcellus, Sus scrofa, Bos taurus, Oryctolagus cuniculus, Lithobates catesbeianus [Gei¯ 1975, Matsukura 2001]
- membrane (glyoxysomal membrane); Ricinus communis [Bowditch 1990]
- membrane (integrity of glucan moieties of the cell surface glycoconjugates are necessary for the optimal function of the enzyme activity); Rattus norvegicus [Navas 1988]
- membrane (outer mitochondrial membrane, highest activity in the cis-Golgi membrane fraction); Rattus norvegicus [Nishino 1986, Natarajan 1985]
- membrane (plasma membrane); Rattus norvegicus [Navas 1988, Goldenberg 1980, Villalba 1993]
- microbody; Arabidopsis thaliana [Obara 2002]
- microsome; Sus scrofa, Rattus norvegicus [Weber 1974, Schulze 1973, Green 1973, Schulze 1970, Oehler 1972]
- mitochondrion; Rattus norvegicus, Solanum tuberosum, Arabidopsis thaliana, Physcomitrium patens [Green 1973, De Leonardis 1995, Obara 2002, Lunde 2006, Johnston 2015]
- mitochondrion (outer mitochondrial membrane); Rattus norvegicus [Nishino 1986, Natarajan 1985]
- peroxisome; Arabidopsis thaliana, Physcomitrium patens, Pisum sativum, Solanum lycopersicum [Lisenbee 2005, Lunde 2006, Leterrier 2005, Begara-Morales 2015, Gest 2013b]
- peroxisome (isozyme MDHAR3); Solanum lycopersicum [Gest 2013a]
- plastid; Arabidopsis thaliana [Vanacker 2018]
- soluble; Oryctolagus cuniculus [Bando 2004]

Source tissue:
- detailed analysis of expression during nectary development in flower organs, overview; Nicotiana langsdorffii x Nicotiana sanderae [Carter 2004]
- leaf anti-oxidative system, antisense suppression of 2-cysteine peroxiredoxin does not enhances activity; Arabidopsis sp. [Baier 2000]
- adrenal gland; Rattus norvegicus [Nishino 1986, Natarajan 1985]
- brain; Rattus norvegicus [Nishino 1986]
- bud; Brassica oleracea [Arrigoni 1981]
- cell culture; Nicotiana tabacum [Tanaka 1990]
- cotyledon; Solanum lycopersicum [Truffault 2018]
- endosperm; Ricinus communis [Bowditch 1990]
- fibroblast (normal and virus-transformed); Mus musculus [Arrigoni 1981]
- floral tube (lower expression level); Nicotiana langsdorffii x Nicotiana sanderae [Carter 2004]
- flower; Pisum sativum, Acanthus ebracteatus [Leterrier 2005, Sultana 2012]
- flower bud (early to post-fertilized); Nicotiana langsdorffii x Nicotiana sanderae [Carter 2004]
- fruit; Cucumis sativus, Pisum sativum, Solanum lycopersicum [Hossain 1985, Sano 1995, Leterrier 2005, Gest 2013a]
- fruit (MDHAR activity increases gradually and significantly as ripening progresses,with overripe fruits having the highest activity); Malpighia glabra [Eltelib 2011]
- fruit (the MDHAR enzyme is active in different stages of fruit ripening and shows increased activity in the introgression lines containing the wild-type (Solanum pennellii) allele, and responds to chilling injury in tomato along with the reduced/oxidized ascorbate ratio. Low temperature storage of different tomato introgression lines with all or part of the quantitative trait loci for ascorbic acid and with or without the wild MDHAR allele shows that enzyme activity explains 84% of the variation in the reduced ascorbic acid levels of tomato fruit following storage at 4 °C, compared with 38% at harvest under non-stress conditions. A role is indicated for MDHAR in the maintenance of ascorbate levels in fruit under stress conditions. An increased fruit MDHAR activity and a lower oxidation level of the fruit ascorbate pool are correlated with decreased loss of firmness because of chilling injury); Solanum pennellii [Stevens 2008]
- heart; Rattus norvegicus [Nishino 1986]
- kidney; Rattus norvegicus [Nishino 1986]
- leaf; Nicotiana tabacum, Spinacia oleracea, Pisum sativum, Avicennia marina, Malpighia glabra, Solanum lycopersicum, Acanthus ebracteatus, Ipomoea batatas, Arabidopsis thaliana [Tanaka 1990, Sano 2005, Leterrier 2005, Kavitha 2010, Eltelib 2011, Li 2010b, Sultana 2012, Gest 2013a, Huang 2013, Vanacker 2018, Maynard 2020]
- leaf (higher enzyme expression level in leaves compared to stems); Solanum lycopersicum [Li 2012]
- leaf vein; Ipomoea batatas [Huang 2013]
- leaf vein (low expression); Ipomoea batatas [Huang 2013]
- lens; Cavia porcellus, Bos taurus, Oryctolagus cuniculus [Matsukura 2001, Bando 2004]
- lens (high activity); Lithobates catesbeianus [Matsukura 2001]
- lens (weak activity); Rattus norvegicus, Sus scrofa [Matsukura 2001]
- leukocyte; Homo sapiens [Stankova 1979]
- liver; Rattus norvegicus, Sus scrofa [Navas 1988, Nishino 1986, Goldenberg 1980, Gei¯ 1975, Weber 1974, Schulze 1973, Green 1973, Schulze 1970, Oehler 1972, Villalba 1993]
- lung; Rattus norvegicus [Nishino 1986]
- mycelium; Pleurotus ostreatus [Yu 1999]
- nectary (different developmental stages, high expression level); Nicotiana langsdorffii x Nicotiana sanderae [Carter 2004]
- nodule; Glycine max [Dalton 1991]
- ovary (lower expression level); Nicotiana langsdorffii x Nicotiana sanderae [Carter 2004]
- root; Glycine max, Vicia faba, Allium cepa, Hordeum vulgare, Arabidopsis thaliana, Acanthus ebracteatus [Dalton 1991, Arrigoni 1981, Igamberdiev 2006, Vadassery 2009, Yin 2010, Sultana 2012]
- root (highest expression in storage root, followed by sprouted root); Ipomoea batatas [Huang 2013]
- root (highest expression in storage root, low expression in sprouted root); Ipomoea batatas [Huang 2013]
- root (storage root); Ipomoea batatas [Huang 2008b]
- seedling; Cuscuta reflexa, Avicennia marina, Oryza sativa [Tommasi 1990, Kavitha 2010, Kim 2016]
- spleen; Rattus norvegicus [Nishino 1986]
- sprout (low expression); Ipomoea batatas [Huang 2013]
- stem; Pisum sativum, Acanthus ebracteatus, Solanum lycopersicum [Leterrier 2005, Sultana 2012, Li 2012]
- stigma (lower expression level); Nicotiana langsdorffii x Nicotiana sanderae [Carter 2004]
- style (lower expression level); Nicotiana langsdorffii x Nicotiana sanderae [Carter 2004]
- tendril (etiolated hook); Pisum sativum [Arrigoni 1981]
- tuber; Solanum tuberosum, Helianthus tuberosus [Borraccino 1986, Arrigoni 1981, De Leonardis 1995]

Variants:
- overexpression of MDHAR enhanced tolerance to osmotic stress; Solanum lycopersicum [Li 2012]
- transgenic lines overexpressing MDHAR show a decrease in ascorbate levels in leaves, whereas lines where MDHAR is silenced show an increase in these levels in both fruits and leave. In all three lines where MDHAR3 is silenced (MDS lines), a significant decrease in overall MDHAR activity is observed in leavess. Transcript levels of MDHAR1 (SGN-U584073) and MDHAR2 (SGN-U583672) remain unaffected by modification of MDHAR3; Solanum lycopersicum [Gest 2013a]
- C117A (the binding affinity of NADH in the mutant MDAR is lower than that of wild type MDAR as indicated by about 1.5-3fold increase of the Km value for NADH, the mutant is less thermo-stable than the wild type enzyme); Solanum lycopersicum [Li 2010a]
- C117S (the binding affinity of NADH in the mutant MDAR is lower than that of wild type MDAR as indicated by about 1.5-3fold increase of the Km value for NADH, the mutant is less thermo-stable than the wild type enzyme); Solanum lycopersicum [Li 2010a]
- C69A (mutation has a negligible effect on enzyme activity under standard reaction conditions. The C69A mutant is more resistant to the inhibitory effects of beta-chloromercuribenzoate than the wild type PpMDHAR2 protein); Physcomitrium patens [Drew 2007]
- C70A (about 105% of wild-type activity); Oryza sativa Japonica Group [Park 2016]
- E196A (residue E196 forms a hydrogen bond to the O2B molecule in the adenosine ring of NAD. Mutation reduces catalytic activity. Mutant E196A has only about 3 times higher affinity for NAD than that for NADP, i.e. 16fold increase in affinity for NADP compared to the wild-type); Oryza sativa Japonica Group [Park 2016]
- G72N (about 70% of wild-type activity); Oryza sativa Japonica Group [Park 2016]
- R320A (about 20% of wild-type activity); Oryza sativa Japonica Group [Park 2016]
- Y345F (mutant is a functional enzyme resistant to inhibition by 0.5 mM and 5.0 mM peroxynitrite); Pisum sativum [Begara-Morales 2015]
- Y349A (about 10% of wild-type activity); Oryza sativa Japonica Group [Park 2016]
- Y349F (about 10% of wild-type activity); Oryza sativa Japonica Group [Park 2016]
- Y349W (about 10% of wild-type activity); Oryza sativa Japonica Group [Park 2016]

Subunits:
- x * 14000, SDS-PAGE; Ipomoea batatas [Huang 2008a]
- x * 31000, SDS-PAGE; Oryctolagus cuniculus [Bando 2004]
- x * 40000, SDS-PAGE, x * 28536, amino acid sequence calculation; Nicotiana langsdorffii x Nicotiana sanderae [Carter 2004]
- x * 42000, SDS-PAGE, x * 42690, calculated from sequence; Arabidopsis thaliana [Maynard 2020]
- x * 46660, MALDI-TOF; Oryza sativa Japonica Group [Do 2014]
- x * 47000, SDS-PAGE; Pisum sativum [Murthy 1994]
- x * 47300, SDS-PAGE; Cucumis sativus [Sano 2004]
- x * 52080, calculated from sequence, x * 52000, SDS-PAGE; Eleusine coracana [Negi 2017]
- x * 54000, mitochondrial enzyme, SDS-PAGE; Solanum tuberosum [De Leonardis 1995]
- x * 6614, calculated, x * 6500, SDS-PAGE; Ipomoea batatas [Huang 2013]
- x * 8068, calculated, x * 8000, SDS-PAGE; Ipomoea batatas [Huang 2013]
- x * 8643, SDS-PAGE; Ipomoea batatas [Huang 2008b]
- dimer (2 * 62000, SDS-PAGE); Pleurotus ostreatus [Yu 1999]
- monomer (1 * 40000, SDS-PAGE); Hordeum vulgare [Igamberdiev 2006]
- monomer (1 * 47000, SDS-PAGE); Cucumis sativus [Hossain 1985]
- monomer (x * 41500, SDS-PAGE); Solanum tuberosum [Borraccino 1986]
- x * 52200, calculated; Triticum aestivum [Feng 2014b]

Molecular weight:
- 127000 Da (gel filtration); Pleurotus ostreatus [Yu 1999]
- 14000 Da (x * 14000, SDS-PAGE); Ipomoea batatas [Huang 2008a]
- 28536 Da (x * 40000, SDS-PAGE, x * 28536, amino acid sequence calculation); Nicotiana langsdorffii x Nicotiana sanderae [Carter 2004]
- 31000 Da (x * 31000, SDS-PAGE); Oryctolagus cuniculus [Bando 2004]
- 40000 Da (SDS-PAGE); Hordeum vulgare [Igamberdiev 2006]
- 40000 Da (x * 40000, SDS-PAGE, x * 28536, amino acid sequence calculation); Nicotiana langsdorffii x Nicotiana sanderae [Carter 2004]
- 41500 Da (x * 41500, SDS-PAGE); Solanum tuberosum [Borraccino 1986]
- 42000 Da (gel filtration); Solanum tuberosum [Borraccino 1986]
- 47000 Da (MDAR1, SDS-PAGE); Arabidopsis thaliana [Lisenbee 2005]
- 47000 Da (gel filtration); Cucumis sativus [Hossain 1985]
- 47000 Da (x * 47000, SDS-PAGE); Pisum sativum [Murthy 1994]
- 47300 Da (x * 47300, SDS-PAGE); Cucumis sativus [Sano 2004]
- 47350 Da (calculated from amino acid sequence); Pisum sativum [Leterrier 2005]
- 50000 Da (SDS-PAGE); Avicennia marina [Kavitha 2010]
- 50000 Da (gel filtration, chloroplastic enzyme); Spinacia oleracea [Sano 2005]
- 53000 Da (SDS-PAGE, cytosolic enzyme); Spinacia oleracea [Sano 2005]
- 53000 Da (estimated from amino acid sequence); Solanum lycopersicum [Li 2010b]
- 54000 Da (MDAR4, SDS-PAGE); Arabidopsis thaliana [Lisenbee 2005]
- 54000 Da (x * 54000, mitochondrial enzyme, SDS-PAGE); Solanum tuberosum [De Leonardis 1995]
- 62000 Da (2 * 62000, SDS-PAGE); Pleurotus ostreatus [Yu 1999]
- 66000 Da (gel filtration); Neurospora crassa [Schulze 1972]
- 8643 Da (x * 8643, SDS-PAGE); Ipomoea batatas [Huang 2008b]

pH optimum:
- 6-7 (activity at pH 6 is higher than at pH 7); Ipomoea batatas [Huang 2008a]
- 7 (stable pH of nectar in vivo); Nicotiana langsdorffii x Nicotiana sanderae [Carter 2004]
- 7-7.2; Neurospora crassa [Schulze 1972]
- 7-9; Pleurotus ostreatus [Yu 1999]
- 7.4; Rattus norvegicus [Oehler 1972]
- 7.8 (assay at); Solanum lycopersicum [Li 2012]
- 7.9; Cucumis sativus [Hossain 1985]
- 8; Solanum tuberosum [Borraccino 1986, De Leonardis 1995]
- 8.1; Physcomitrium patens [Drew 2007]

pH range:
- 5.5-9.5 (pH 5.5: about 60% of maximal activity, pH 9.5: about 75% of maximal activity); Cucumis sativus [Hossain 1985]
- 6.5-9; Spinacia oleracea [Sano 2005]
- 6.7-7.9 (about 50% of maximal activity at pH 6.7 and at pH 7.9); Neurospora crassa [Schulze 1972]
- 7.6-8.7 (85% or greater activity between pH 7.6 and pH 8.7); Physcomitrium patens [Drew 2007]

Temperature optimum:
- 20 °C (assay at); Nicotiana langsdorffii x Nicotiana sanderae [Carter 2004]
- 25 °C (assay at); Acanthus ebracteatus [Sultana 2012]
- 39 °C; Neurospora crassa [Schulze 1972]

pI:
- 4.6 (calculated); Ipomoea batatas [Huang 2013]
- 4.8 (calculated); Ipomoea batatas [Huang 2013]
- 5.5 (isoelectric focusing); Oryza sativa Japonica Group [Do 2014]
- 5.79; Pisum sativum [Leterrier 2005]
- 6 (amino acid sequence calculation); Nicotiana langsdorffii x Nicotiana sanderae [Carter 2004]
- 6 (sequence calculation); Cucumis sativus [Sano 2004]
- 6.9 (major enzyme form, native isoelectric focusing); Oryctolagus cuniculus [Bando 2004]
- 7 (minor enzyme forms, native isoelectric focusing); Oryctolagus cuniculus [Bando 2004]
- 8.93; Ipomoea batatas [Huang 2008b]
- 9.1 (calculated from sequence); Eleusine coracana [Negi 2017]
- calculated 8.5; Triticum aestivum [Feng 2014b]

pH stability:
- 7-11 (stable); Pleurotus ostreatus [Yu 1999]

Thermal stability:
- 35-62 °C (the activity of wild type MDAR has no much change after heat treatment at temperatures below 35°C, steep decrease of activity is observed between 35 and 55°C, and a complete loss in activity occurs above 62°C. The midpoint of thermal inactivation of wild type MDAR is about 52.1°C); Solanum lycopersicum [Li 2010a]
- 60 °C (1 min, 20% loss of activity); Solanum tuberosum [Borraccino 1986]
- 60 °C (14 min, complete inactivation); Neurospora crassa [Schulze 1972]

Stability:
- 4°C, maltose-binding protein-monodehydroascorbate reductase fusion protein, in presence of 2-mercaptoethanol, 1 month, stable; Pisum sativum [Murthy 1994]
- freezing without glycerol, complete loss of activity; Pleurotus ostreatus [Yu 1999]
- in whole glyoxysomes the enzyme is insensitive to trypsin; Ricinus communis [Bowditch 1990]

Storage:
- -20°C, 10 mM Tris/HCl buffer, pH 7.4, 2 mM dithiothreitol, 25% glycerol, 1 month, stable; Pleurotus ostreatus [Yu 1999]
- -80°C, buffer containing 10 mM potassium phosphate at pH 6.5 10 mM 2-mercaptoethanol and 0.1 mM EDTA, several months, no loss of activity; Spinacia oleracea [Sano 2005]
- 4°C, 4°C, in absence of dithiothreitol, complete loss of activity within 1 day; Pleurotus ostreatus [Yu 1999]
- 4°C, pH 8, 30 d, almost complete loss of activity, residual activity up to 38% when stored in presence of 1-10 mM MgSO4; Solanum tuberosum [Borraccino 1986]

Crystal structure:
- 3D model of Mdar protein contains 21 sheets and 15 helices and 33 loop regions. The active site is comprised of residues Glu39, Glu40, Glu46, Arg47, Pro48, Lys52, Thr122, Asn147, Tyr173, Pro194, Glu195, Arg201, Ile261, Asn264, Asp299, Glu316, His317, Arg322, Phe347 and Tyr348; Eleusine coracana [Negi 2017]
- purified recombinant enzyme, immediately after purification by hanging drop vapour diffusion method, 0.005 ml of protein solution containing 10 mg/ml protein, mixed with equal volume of reservoir solution containing 20-25% PEG 6000, 0.1 M CaCl2, 50 mM Tris-HCl, pH 8.0, equilibration against 1 ml reservoir solution, 20°C, 1 week, cryoprotection by 30% glycerol, X-ray diffraction structure determination and analysis at 2.4 A resolution; Cucumis sativus [Sano 2004]
- structures in the presence of cofactors, NAD+ and NADP+, and complexed with ascorbic acid and isoascorbic acid. The overall structure of MDHAR is similar to other iron-sulfur protein reductases, except for a unique long loop of 63-80 residues, which seems to be essential in forming the active site pocket. Residue Arg320 plays a major substrate binding role, and Tyr349 mediates electron transfer from NAD(P)H to bound substrate via FAD. The enzymatic activity favours NADH as an electron donor over NADPH; Oryza sativa Japonica Group [Park 2016]
- to 1.9 A resolution, space group P41212 with unit-cell parameters a, b 81.89 A, c 120.4 A; Oryza sativa Japonica Group [Do 2014]

Cloning:
- DNA and amino acid sequence determination and analysis; Nicotiana langsdorffii x Nicotiana sanderae [Carter 2004]
- DNA and amino acid sequence determination and analysis, construction of a cDNA library, expression in Escherichia coli; Brassica rapa subsp. pekinensis [Yoon 2004]
- expressed as GST-tagged enzyme in Escherichia coli BL21 cells; Solanum lycopersicum [Li 2010a]
- expressed in Escherichia coli; Spinacia oleracea, Hordeum vulgare [Sano 2005, Igamberdiev 2006]
- expressed in Escherichia coli BL21(DE3) cells and in Nicotiana tabacum cv. petit havana; Avicennia marina [Kavitha 2010]
- expressed in Nicotiana tabacum; Arabidopsis thaliana [Eltayeb 2007, Yin 2010]
- expression in Escherichia coli; Ipomoea batatas, Physcomitrium patens, Pisum sativum, Arabidopsis thaliana, Eleusine coracana [Huang 2008a, Drew 2007, Huang 2013, Begara-Morales 2015, Vanacker 2018, Negi 2017]
- expression in Escherichia coli fused to maltose-binding protein; Pisum sativum [Murthy 1994]
- expression in Eschericia coli; Oryza sativa Japonica Group [Do 2014]
- expression of mitochondrial and chloroplastic isozymes as GFP-fusion proteins in transgenic Arabidopsis plants, targeting of recombinant fusion proteins to the organelles in vivo in transgenic plants, dual targeting is achieved by multiple transcription initiation sites, 2 transcripts, a small and a large one, both have an N-terminal extension; Arabidopsis thaliana [Obara 2002]
- gene MDHAR3, functional overexpression in transgenic Solanum lycopersicum plant leaves, quantitative reverse-transcriptase PCR expression analysis; Solanum lycopersicum [Gest 2013a]
- high level expression in Escherichia coli, using the T7 RNA polymerase expression system; Cucumis sativus [Sano 1995]
- overexpression in Escherichia coli; Cucumis sativus [Sano 2004]
- overexpression in Nicotiana tabacum. The transgenic plants exhibit up to 2.1fold higher monodehydroascorbate reductase activity and 2.2fold higher level of reduced ascorbate compared to non-transformed control plants. The transgenic plants show enhanced stress tolerance in term of significantly higher net photosynthesis rates under ozone, salt and polyethylene glycol stresses and greater PSII effective quantum yield under ozone and salt stresses; Arabidopsis thaliana [Eltayeb 2007]
- overproduced in Escherichia coli; Ipomoea batatas [Huang 2008b]
- quantitative reverse-transcription PCR expression analysis, functional recombinant enzyme overexpression driven by a CaMV double 35S promoter in Oryza sativa in three stable transgenic lines, MT22, MT24 and MT25 as single or multiple copy gene, using the Agrobacterium tumefaciens strain LBA4404 transfection method. All transgenic lines show better yield attributes such as a higher tiller number and increased 1000-grain weight compared to non-transgenics. They also show tolerance to salt at germination and seedling stages; Acanthus ebracteatus [Sultana 2012]

References:
[Schulze 1972] Schulze, H.U.; Schott, H.H.; Staudinger, H. The isolation and characterization of a NADH: semidehydroascorbic acid oxidoreductase from Neurospora crassa (1972), Hoppe-Seyler's Z. Physiol. Chem., 353, 1931-1942.
[Dalton 1991] Dalton, D.A.; Post, C.J.; Langeberg, L. Effects of ambient oxygen and of fixed nitrogen on concentrations of glutathione, ascorbate, and associated enzymes in soybean root nodules (1991), Plant Physiol., 96, 812-818.
[Tanaka 1990] Tanaka, K.; Masuda, R.; Sugimoto, T.; Kawamura, Y.; Kuboi, T. An H2O2-decomposing system in cultured tobaco cells (1990), Agric. Biol. Chem., 54, 2003-2008.
[Bowditch 1990] Bowditch, M.I.; Donaldson, R.P. Ascorbate free-radical reduction by glyoxysomal membranes (1990), Plant Physiol., 94, 531-537.
[Tommasi 1990] Tommasi, F.; De Gara, L.; Liso, R.; Arrigoni, O. The ascorbic acid system in Cuscuta reflexa Roxb. (1990), J. Plant Physiol., 135, 766-768.
[Navas 1988] Navas, P.; Estevez, A.; Villalba, J.M.; Buron, M.I.; Crane, F.L. Cell surface glycoconjugates control the activity of the NADH-ascorbate free radical reductase of rat liver plasma membrane (1988), Biochem. Biophys. Res. Commun., 154, 1029-1033.
[Hossain 1985] Hossain, M.A.; Asada, K. Monodehydroascorbate reductase from cucumber is a flavin adenine dinucleotide enzyme (1985), J. Biol. Chem., 260, 12920-12926.
[Nishino 1986] Nishino, H.; Ito, A. Subcellular distribution of OM cytochrome b-mediated NADH-semidehydroascorbate reductase activity in rat liver (1986), J. Biochem., 100, 1523-1531.
[Borraccino 1986] Borraccino, G.; Dipierro, S.; Arrigoni, O. Purification and properties of ascorbate free-radical reductase from potato tubers (1986), Planta, 167, 521-526.
[Goldenberg 1980] Goldenberg, H. Insulin inhibits NADH-semidehydroascorbate reductase in rat liver plasma membrane (1980), Biochem. Biophys. Res. Commun., 94, 721-726.
[Stankova 1979] Stankova, L.; Bigley, R.; Wyss, S.R.; Aebi, H. Catalase and dehydroascorbate reductase in human polymorphonuclear leukocytes (PMN): possible functional relationship (1979), Experientia, 35, 852-853.
[Gei¯ 1975] Gei¯, D.; Schulze, H.U. Isolation and chemical composition of the NADH: semidehydroascorbate oxidoreductase rich membranes from rat liver (1975), FEBS Lett., 60, 374-379.
[Weber 1974] Weber, H.; Weis, W.; Wolf, B. Monodehydro-L(plus)-ascorbate reducing systems in differently prepared pig liver microsomes (1974), Hoppe-Seyler's Z. Physiol. Chem., 355, 595-599.
[Schulze 1973] Schulze, H.U.; Gallenkamp, H.; Staudinger, H. Effect of membrane lipids on the activity of NADH:semidehydroascorbic acid oxidoreductase (EC 1.6.5.4) of rat liver microsomes (1973), Hoppe-Seyler's Z. Physiol. Chem., 354, 391-406.
[Green 1973] Green, R.C.; O'Brien, P.J. The involvement of semidehydroascorbate reductase in the oxidation of NADH by lipid peroxide in mitochondria and microsomes (1973), Biochim. Biophys. Acta, 293, 334-342.
[Schulze 1970] Schulze, H.U.; Gallenkamp, H.; Staudinger, H. Microsomal NADH-dependent electron transport (1970), Hoppe-Seyler's Z. Physiol. Chem., 351, 809-817.
[Oehler 1972] Oehler, G.; Weis, W.; Staudinger, H. Semidehydro-D(-)-ascorbic acid as a substrate of microsomal NADH: semidehydroascorbate oxidoreductase (EC 1.6.5.4) (1972), Hoppe-Seyler's Z. Physiol. Chem., 353, 495-496.
[Arrigoni 1981] Arrigoni, O.; Dipierro, S.; Borraccino, G. Ascorbate free radical reductase, a key enzyme of the ascorbic acid system (1981), FEBS Lett., 125, 242-244.
[Natarajan 1985] Natarajan, R.D.; Harding, B.W. Cholesterol side chain cleavage in rat adrenal supported by outer mitochondrial membrane NADH-semidehydroascorbate reductase (1985), J. Biol. Chem., 260, 3902-3905.
[Baier 2000] Baier, M.; Noctor, G.; Foyer, C.H.; Dietz, K.J. Antisense suppression of 2-cysteine peroxiredoxin in Arabidopsis specifically enhances the activities and expression of enzymes associated with ascorbate metabolism but not glutathione metabolism (2000), Plant Physiol., 124, 823-832.
[De Leonardis 1995] De Leonardis, S.; De Lorenzo, G.; Borraccino, G.; Dipierro, S. A specific ascorbate free radical reductase isoenzyme participates in the regeneration of ascorbate for scavenging toxic oxygen species in potato tuber mitochondria (1995), Plant Physiol., 109, 847-851.
[Sano 1995] Sano, S.; Miyake, C.; Mikami, B.; Asada, K. Molecular characterization of monodehydroascorbate radical reductase from cucumber highly expressed in Escherichia coli (1995), J. Biol. Chem., 270, 21354-21361.
[Murthy 1994] Murthy, S.S.; Zilinskas, B.A. Molecular cloning and characterization of a cDNA encoding pea monodehydroascorbate reductase (1994), J. Biol. Chem., 269, 31129-31133.
[Yu 1999] Yu, S.W.; Kim, Y.R.; Kang, S.O. Spectral characterization and chemical modification of FMN-containing ascorbyl free-radical reductase from Pleurotus ostreatus (1999), Biochem. J., 341, 755-763.
[Matsukura 2001] Matsukura, S.; Bando, M.; Obazawa, H.; Oka, M.; Takehana, M. Ascorbate free radical reductase activity in vertebrate lenses of certain species (2001), Jpn. J. Ophthalmol., 45, 233-239.
[Villalba 1993] Villalba, J.M.; Canalejo, A.; Buron, M.I.; Cordoba, F.; Navas, P. Thiol groups are involved in NADH-ascorbate free radical reductase activity of rat liver plasma membrane (1993), Biochem. Biophys. Res. Commun., 192, 707-713.
[Sano 2004] Sano, S.; Kang, Y.N.; Shigemizu, H.; Morishita, N.; Yoon, H.J.; Saito, K.; Asada, K.; Mikami, B. Crystallization and preliminary crystallographic analysis of monodehydroascorbate radical reductase from cucumber (2004), Acta Crystallogr. Sect. D, 60, 1498-1499.
[Yoon 2004] Yoon, H.S.; Lee, H.; Lee, I.A.; Kim, K.Y.; Jo, J. Molecular cloning of the monodehydroascorbate reductase gene from Brassica campestris and analysis of its mRNA level in response to oxidative stress (2004), Biochim. Biophys. Acta, 1658, 181-186.
[Bando 2004] Bando, M.; Inoue, T.; Oka, M.; Nakamura, K.; Kawai, K.; Obazawa, H.; Kobayashi, S.; Takehana, M. Isolation of ascorbate free radical reductase from rabbit lens soluble fraction (2004), Exp. Eye Res., 79, 869-873.
[Obara 2002] Obara, K.; Sumi, K.; Fukuda, H. The use of multiple transcription starts causes the dual targeting of Arabidopsis putative monodehydroascorbate reductase to both mitochondria and chloroplasts (2002), Plant Cell Physiol., 43, 697-705.
[Carter 2004] Carter, C.J.; Thornburg, R.W. Tobacco Nectarin III is a bifunctional enzyme with monodehydroascorbate reductase and carbonic anhydrase activities (2004), Plant Mol. Biol., 54, 415-425.
[Sano 2005] Sano, S.; Tao, S.; Endo, Y.; Inaba, T.; Hossain, M.A.; Miyake, C.; Matsuo, M.; Aoki, H.; Asada, K.; Saito, K. Purification and cDNA cloning of chloroplastic monodehydroascorbate reductase from spinach (2005), Biosci. Biotechnol. Biochem., 69, 762-772.
[Lisenbee 2005] Lisenbee, C.S.; Lingard, M.J.; Trelease, R.N. Arabidopsis peroxisomes possess functionally redundant membrane and matrix isoforms of monodehydroascorbate reductase (2005), Plant J., 43, 900-914.
[Lunde 2006] Lunde, C.; Baumann, U.; Shirley, N.J.; Drew, D.P.; Fincher, G.B. Gene structure and expression pattern analysis of three monodehydroascorbate reductase (Mdhar) genes in Physcomitrella patens: implications for the evolution of the MDHAR family in plants (2006), Plant Mol. Biol., 60, 259-275.
[Leterrier 2005] Leterrier, M.; Corpas, F.J.; Barroso, J.B.; Sandalio, L.M.; del Rio, L.A. Peroxisomal monodehydroascorbate reductase. Genomic clone characterization and functional analysis under environmental stress conditions (2005), Plant Physiol., 138, 2111-2123.
[Igamberdiev 2006] Igamberdiev, A.U.; Bykova, N.V.; Hill, R.D. Nitric oxide scavenging by barley hemoglobin is facilitated by a monodehydroascorbate reductase-mediated ascorbate reduction of methemoglobin (2006), Planta, 223, 1033-1040.
[Eltayeb 2007] Eltayeb, A.E.; Kawano, N.; Badawi, G.H.; Kaminaka, H.; Sanekata, T.; Shibahara, T.; Inanaga, S.; Tanaka, K. Overexpression of monodehydroascorbate reductase in transgenic tobacco confers enhanced tolerance to ozone, salt and polyethylene glycol stresses (2007), Planta, 225, 1255-1264.
[Huang 2008a] Huang, G.; Chen, H.; Chang, Y.; Lu, T.; Lin, Y. Sweet potato storage root thioredoxin h2 with both dehydroascorbate reductase and monodehydroascorbate reductase activities (2008), Bot. Stud., 49, 1-7.
[Huang 2008b] Huang, G.J.; Lai, H.C.; Chang, Y.S.; Sheu, M.J.; Lu, T.L.; Huang, S.S.; Lin, Y.H. Antimicrobial, dehydroascorbate reductase, and monodehydroascorbate reductase activities of defensin from sweet potato [Ipomoea batatas (L.) Lam. Tainong 57] storage roots (2008), J. Agric. Food Chem., 56, 2989-2995.
[Stevens 2008] Stevens, R.; Page, D.; Gouble, B.; Garchery, C.; Zamir, D.; Causse, M. Tomato fruit ascorbic acid content is linked with monodehydroascorbate reductase activity and tolerance to chilling stress (2008), Plant Cell Environ., 31, 1086-1096.
[Drew 2007] Drew, D.P.; Lunde, C.; Lahnstein, J.; Fincher, G.B. Heterologous expression of cDNAs encoding monodehydroascorbate reductases from the moss, Physcomitrella patens and characterization of the expressed enzymes (2007), Planta, 225, 945-954.
[Vadassery 2009] Vadassery, J.; Tripathi, S.; Prasad, R.; Varma, A.; Oelmueller, R. Monodehydroascorbate reductase 2 and dehydroascorbate reductase 5 are crucial for a mutualistic interaction between Piriformospora indica and Arabidopsis (2009), J. Plant Physiol., 166, 1263-1274.
[Kavitha 2010] Kavitha, K.; George, S.; Venkataraman, G.; Parida, A. A salt-inducible chloroplastic monodehydroascorbate reductase from halophyte Avicennia marina confers salt stress tolerance on transgenic plants (2010), Biochimie, 92, 1321-1329.
[Li 2010a] Li, F.; Wu, Q.Y.; Sun, Y.L.; Ma, N.N.; Wang, X.Y.; Meng, Q.W. Evidence that the amino acid residue Cys117 of chloroplastic monodehydroascorbate reductase is involved in its activity and structural stability (2010), Int. J. Biol. Macromol., 46, 350-355.
[Eltelib 2011] Eltelib, H.A.; Badejo, A.A.; Fujikawa, Y.; Esaka, M. Gene expression of monodehydroascorbate reductase and dehydroascorbate reductase during fruit ripening and in response to environmental stresses in acerola (Malpighia glabra) (2011), J. Plant Physiol., 168, 619-627.
[Li 2010b] Li, F.; Wu, Q.Y.; Sun, Y.L.; Wang, L.Y.; Yang, X.H.; Meng, Q.W. Overexpression of chloroplastic monodehydroascorbate reductase enhanced tolerance to temperature and methyl viologen-mediated oxidative stresses (2010), Physiol. Plant., 139, 421-434.
[Yin 2010] Yin, L.; Wang, S.; Eltayeb, A.E.; Uddin, M.I.; Yamamoto, Y.; Tsuji, W.; Takeuchi, Y.; Tanaka, K. Overexpression of dehydroascorbate reductase, but not monodehydroascorbate reductase, confers tolerance to aluminum stress in transgenic tobacco (2010), Planta, 231, 609-621.
[Sultana 2012] Sultana, S.; Khew, C.Y.; Morshed, M.M.; Namasivayam, P.; Napis, S.; Ho, C.L. Overexpression of monodehydroascorbate reductase from a mangrove plant (AeMDHAR) confers salt tolerance on rice (2012), J. Plant Physiol., 169, 311-318.
[Li 2012] Li, F.; Wu, Q.; Duan, M.; Dong, X.; Li, B.; Meng, Q. Transgenic tomato plants overexpressing chloroplastic monodehydroascorbate reductase are resistant to salt- and PEG-induced osmotic stress (2012), Photosynthetica, 50, 120-128.
[Gest 2013a] Gest, N.; Garchery, C.; Gautier, H.; Jimenez, A.; Stevens, R. Light-dependent regulation of ascorbate in tomato by a monodehydroascorbate reductase localized in peroxisomes and the cytosol (2013), Plant Biotechnol. J., 11, 344-354.
[Do 2014] Do, H.; Kim, I.; Kim, Y.; Shin, S.; Kim, J.; Mok, J.; Park, S.; Wi, A.; Park, H.; Lee, J.; Yoon, H.; Kim, H. Purification, characterization and preliminary X-ray crystallographic studies of monodehydroascorbate reductase from Oryza sativa L. japonica (2014), Acta Crystallogr. Sect. F, 70, 1244-1248 .
[Huang 2013] Huang, G.; Deng, J.; Chen, H.; Huang, S.; Shih, C.; Lin, Y. Dehydroascorbate reductase and monodehydroascorbate reductase activities of two metallothionein-like proteins from sweet potato (Ipomoea batatas [L.] Lam. Tainong 57) storage roots (2013), Bot. Stud., 54, 007 .
[Begara-Morales 2015] Begara-Morales, J.C.; Sanchez-Calvo, B.; Chaki, M.; Mata-Perez, C.; Valderrama, R.; Padilla, M.N.; Lopez-Jaramillo, J.; Luque, F.; Corpas, F.J.; Barroso, J.B. Differential molecular response of monodehydroascorbate reductase and glutathione reductase by nitration and S-nitrosylation (2015), J. Exp. Bot., 66, 5983-5996 .
[Gest 2013b] Gest, N.; Garchery, C.; Gautier, H.; Jimenez, A.; Stevens, R. Light-dependent regulation of ascorbate in tomato by a monodehydroascorbate reductase localized in peroxisomes and the cytosol (2013), Plant Biotechnol. J., 11, 344-354 .
[Feng 2014b] Feng, H.; Liu, W.; Zhang, Q.; Wang, X.; Wang, X.; Duan, X.; Li, F.; Huang, L.; Kang, Z. TaMDHAR4, a monodehydroascorbate reductase gene participates in the interactions between wheat and Puccinia striiformis f. sp. tritici (2014), Plant Physiol. Biochem., 76, 7-16 .
[Kim 2016] Kim, I.S.; Kim, Y.S.; Kim, Y.H.; Park, A.K.; Kim, H.W.; Lee, J.H.; Yoon, H.S. Potential Application of the Oryza sativa monodehydroascorbate reductase gene (OsMDHAR) to improve the stress tolerance and fermentative capacity of Saccharomyces cerevisiae (2016), PLoS ONE, 11, e0158841 .
[Park 2016] Park, A.; Kim, I.; Do, H.; Jeon, B.; Lee, C.; Roh, S.; Shin, S.; Park, H.; Kim, Y.; Kim, Y.; Yoon, H.; Lee, J.; Kim, H. Structure and catalytic mechanism of monodehydroascorbate reductase, MDHAR, from Oryza sativa L. japonica (2016), Sci. Rep., 6, 33903 .
[Johnston 2015] Johnston, E.; Rylott, E.; Beynon, E.; Lorenz, A.; Chechik, V.; Bruce, N. Monodehydroascorbate reductase mediates TNT toxicity in plants (2015), Science, 349, 1072-1075 .
[Vanacker 2018] Vanacker, H.; Guichard, M.; Bohrer, A.S.; Issakidis-Bourguet, E. Redox regulation of monodehydroascorbate reductase by thioredoxin y in plastids revealed in the context of water stress (2018), Antioxidants (Basel), 7, 183 .
[Truffault 2018] Truffault, V.; Riqueau, G.; Garchery, C.; Gautier, H.; Stevens, R.G. Is monodehydroascorbate reductase activity in leaf tissue critical for the maintenance of yield in tomato? (2018), J. Plant Physiol., 222, 1-8 .
[Maynard 2020] Maynard, D.; Kumar, V.; Sproi, J.; Dietz, K.J. 12-Oxophytodienoic acid reductase 3 (OPR3) functions as NADPH-dependent alpha,beta-ketoalkene reductase in detoxification and monodehydroascorbate reductase in redox homeostasis (2020), Plant Cell Physiol., 61, 584-595 .
[Negi 2017] Negi, B.; Salvi, P.; Bhatt, D.; Majee, M.; Arora, S. Molecular cloning, in-silico characterization and functional validation of monodehydroascorbate reductase gene in Eleusine coracana (2017), PLoS ONE, 12, e0187793 .